# saccharolysin
EC 3.4.24.37
Class: Hydrolases > Acting on peptide bonds (peptidases) > Metalloendopeptidases
Also called: proteinase yscD (gene name) (gene name); yeast cysteine proteinase D (Misleading); Saccharomyces cerevisiae proteinase yscD (gene name)

Reaction:
* Cleavage of Pro!Phe and Ala!Ala bonds

Comment:
* An 83 kDa cytoplasmic thiol-dependent metalloendopeptidase from Saccharomyces cerevisiae. In peptidase family M3 (thimet oligopeptidase family).

Orthologs:
* saccharolysin (PRD1, K01405): budding yeast PRD1

History:
* EC 3.4.24.37 created 1989 as EC 3.4.22.22, transferred 1992 to EC 3.4.24.37

References:
* Achstetter T et al. Proteinase yscD. Purification and characterization of a new yeast peptidase. J Biol Chem 260:4585-90 (1985) PMID:3886641
* Garcia-Alvarez N et al. Proteinase yscD mutants of yeast. Isolation and characterization. Eur J Biochem 163:339-46 (1987) PMID:3545833
